iEK1008: genome-scale metabolic model of Mycobacterium tuberculosis H37Rv
A model in the BiGG Models knowledgebase.

The model has 1226 reactions, 998 metabolites and 1008 genes. Metabolites by compartment: cytosol 888, extracellular space 110.

Subsystems (reactions, genes):
- Transport: 115, 101
- Extracellular exchange: 110, 0
- Cofactor and Prosthetic Group Biosynthesis: 107, 102
- Fatty Acid Metabolism: 92, 137
- Purine and Pyrimidine Biosynthesis: 88, 74
- Membrane Metabolism: 54, 67
- Glycolysis/Gluconeogenesis: 35, 54
- Cholesterol degradation: 34, 34
- Cysteine and methionine metabolism: 29, 27
- Nucleotide Salvage Pathway: 28, 8
- Alanine, Aspartate, and Glutamate Metabolism: 27, 28
- Glycerophospholipid metabolism: 27, 50
- Peptidoglycan Metabolism: 26, 12
- Redox Metabolism: 24, 25
- Pyruvate Metabolism: 23, 24
- Mycolic Acid Biosynthesis: 23, 11
- Alternate Carbon Metabolism: 21, 19
- Citric Acid Cycle: 20, 32
- Valine, Leucine, and Isoleucine Metabolism: 20, 26
- Folate Metabolism: 20, 14
- Arabinogalactan biosynthesis: 19, 29
- Other Amino Acid Metabolism: 19, 20
- Tyrosine, Tryptophan, and Phenylalanine Metabolism: 19, 18
- Polyprenyl Metabolism: 18, 15
- Lipid metabolism: 18, 11
- Pantothenate and CoA Metabolism: 17, 18
- Arginine and Proline Metabolism: 16, 10
- Pentose Phosphate Pathway: 14, 14
- Oxidative Phosphorylation: 13, 35
- Glyoxylate Metabolism: 11, 6
- Riboflavin Metabolism: 10, 9
- Histidine Metabolism: 10, 10
- Sulfur metabolism: 10, 10
- Mycolic acid pathway: 9, 14
- Intracellular demand: 8, 0
- Threonine and Lysine Metabolism: 7, 8
- Fructose and mannose metabolism: 7, 8
- Beta oxidation of unsaturated fatty acids: 6, 67
- Starch and sucrose metabolism: 6, 10
- Others: 6, 3
- Urea Cycle: 5, 4
- Inositol phosphate metabolism: 5, 5
- Propanoate Metabolism: 5, 5
- Mycobactin biosynthesis: 5, 10
- Miscellaneous: 4, 6
- p-HBAD biosynthesis: 4, 4
- Reactions with no subsystem: 4, 3
- Phenolic glycolipid biosynthesis: 3, 3
- Thiamine Metabolism: 3, 3
- tRNA Charging: 3, 2
- Ergothioneine biosynthesis: 3, 3
- Biomass and maintenance functions: 2, 0
- Glycerolipid metabolism: 2, 3
- Nicotinate and nicotinamide metabolism: 2, 2
- Propanoate metabolism: 1, 3
- Arabinogalactan bioynthesis: 1, 3
- L-alpha-aminoadipic acid (L-AAA) biosynthesis: 1, 1
- Cofactor: 1, 1
- Unassigned: 1, 1
- Degradation/Utilization/Assimilation: 1, 7
- Fatty acid biosynthesis: 1, 15
- Lipopolysaccharide Biosynthesis / Recycling: 1, 1
- Carbon metabolism: 1, 3
- Spermidine biosynthesis: 1, 1

Biomass reaction BIOMASS__2: 0.2352 1,4-alpha-D-glucan + 0.001681 Acyl phosphatidylinositol mannoside (tuberculosis) + 0.001488 Acyl phosphatidylinositol mannoside di-mannose (tuberculosis) + 0.001335 Acyl phosphatidylinositol mannoside tri-mannose (tuberculosis) + 0.001211 Acyl phosphatidylinositol mannoside tetra-mannose (tuberculosis) + 0.001274 Di-acyl phosphatidylinositol mannoside di-mannose (tuberculosis) + 0.001573 Phosphatidylinositol mannoside tri-mannose (tuberculosis) + 0.001403 Phosphatidylinositol mannoside tetra-mannose (tuberculosis) + 0.001266 Phosphatidylinositol mannoside penta-mannose (tuberculosis) + 0.001154 Phosphatidylinositol mannoside hexa-mannose (tuberculosis) + 0.23018 N-Acetyl-D-glucosamine 1-phosphate + 0.40596 L-Alanine + 0.0347 S-Adenosyl-L-methionine + 0.000731 Arabinan-arabinofuranose-galactofuranosyl(30)-rhamanosyl-N-acetylglucosamyl-undecaprenyl diphosphate (M tb) + 0.015676 Arachidic acid + 0.12042 L-Arginine + 0.047699 L-Asparagine + 0.12031 L-Aspartate + 60 ATP + 0.0295 C78-alpha-mycolate-PP + 0.005859 Cardiolipin (dihexadecanoyl, dimethylstearoyl) + 0.25095 CMP + 0.0132 Coenzyme A + 0.0168 CTP + 0.022 L-Cysteine + 0.003492 DAMP + 0.0102 DATP + 0.0194 DCTP + 0.0194 DGTP + 0.0102 DTTP + 0.0129 Flavin adenine dinucleotide oxidized + 0.0008 Oxidized ferredoxin + 0.0008 Reduced ferredoxin + 0.0008 Fe2+ + 0.0008 Iron (Fe3+) + 0.0222 FMN + 0.0001 GDP-D-mannose + 0.16315 D-Glucose + 0.05812 L-Glutamine + 0.090007 L-Glutamate + 0.33581 Glycine + 0.0184 Glycerol + 0.2352 Glycogen + 0.24365 GMP + 0.0168 GTP + 60 H2O + 0.23515 Hexadecanoate (n-C16:0) + 0.01094 Hexadecenoate (n-C16:1) + 0.0008 Heme A C49H55FeN4O6 + 0.0008 Heme O + 0.058352 Hexacosanoate n C260 + 0.074917 L-Histidine + 0.0064 Hydroxyphthioceranoyl-CoA + 0.087731 L-Isoleucine + 0.20471 L-Leucine + 0.03909 L-Lysine + 0.095065 D-Mannose + 0.00784 Methyl behenic acid + 0.034889 L-Methionine + 0.095802 10-methylstearic acid + 0.0118 Menaquinol 8 + 0.0131 Mycothiol (reduced) + 0.0152 Nicotinamide adenine dinucleotide + 0.0136 Nicotinamide adenine dinucleotide phosphate + 0.034837 Octadecanoate (n-C18:0) + 0.009849 Octadecenoate (n-C18:1) + 0.006798 1,2-sn-glycerol 3-phosphate + 0.00724 1,2-dihexadecanoyl-sn-glycerol 3-phosphate + 0.006407 1,2-sn-glycerol 3-phosphate + 0.001251 Penta-acyl trehalose + 0.004061 Phosphatidylethanolamine (dihexadecanoyl, n-C16:0) + 0.01885 Peptidoglycan subunit (for Mycobacterium tuberculosis) + 0.01885 Peptidoglycan subunit (for Mycobacterium tuberculosis) + 0.00613 Phosphatidylglycerol (hexadecanoyl, methylstearoyl) + 0.006487 Phosphatidylglycerol (dihexadecanoyl, n-C16:0) + 0.00581 Phosphatidylglycerol (dimethylstearoyl, C19:0) + 0.006453 Phenol palmitic acid + 0.048102 L-Phenylalanine + 0.13803 L-Proline + 0.021723 D-Ribose + 0.2326 L-Serine + 0.0008 Siroheme + 0.001176 Tetra-acyl trehalose + 0.0008 5,6,7,8-Tetrahydrofolate + 0.0008 Thiamine diphosphate + 0.13571 L-Threonine + 0.001106 Tetramycolyl hexaarabinoside (tdm1 + tdm2 +tre) (Mtb) + 0.0011 Tetramycolyl hexaarabinoside (tdm1 + tdm3 + tre) (Mtb) + 0.001104 Tetramycolyl hexaarabinoside (tdm1 + tdm4 + tre) (Mtb) + 0.001097 Tetramycolyl hexaarabinoside (tdm2 + tdm3 + tre) (Mtb) + 0.006491 Alpha,alpha'-Trehalose 6-phosphate + 0.00797 Trehalose + 0.006474 Trehalose 2 sulfate + 0.020124 L-Tryptophan + 0.012193 Tetradecanoate (n-C14:0) + 0.031756 L-Tyrosine + 0.001008 Undecaprenyl-diphospho-N-acetylmuramoyl-(N-acetylglucosamine)-L-alanyl-D-glutamyl-L-lysyl-D-alanyl-D-alanine + 0.001008 Undecaprenyl-diphospho-N-acetylmuramoyl-(N-acetylglucosamine)-L-alanyl-gamma-D-glutamyl-L-lysyl-D-alanyl-D-alanine + 0.000986 Undecaprenyl-diphospho-N-acetylmuramoyl-(N-acetylglucosamine)-L-ala-D-glu-meso-2,6-diaminopimeloyl-D-ala-D-ala + 0.002793 UDP-N-acetylmuramate + 0.000977 Undecaprenyl-diphospho-N-glycolylmuramoyl-(N-acetylglucosamine)-L-ala-D-glu-meso-2,6-diaminopimeloyl-D-ala-D-ala + 0.0088 UTP + 0.20583 L-Valine => 60 ADP + 60 H+ + 60 Phosphate